Pathway: phospholipid metabolism
Organism: Clostridium kluyveri (strain NBRC 12016)

Class: Lipid metabolism

Member: Phosphate acyltransferase, gene plsX (CKR_1290), UniProt B9E1G6, EC 2.3.1.274
  a fatty acyl-[ACP] + phosphate = an acyl phosphate + holo-[ACP] [RHEA:42292]
  Location: Cytoplasm
  Evidence for the pathway: by sequence model
